Organism: Cytophaga hutchinsonii (strain ATCC 33406 / DSM 1761 / CIP 103989 / NBRC 15051 / NCIMB 9469 / D465)

Sub-pathway: (R)-pantoate from 3-methyl-2-oxobutanoate
Step 1 of 2: 3-methyl-2-oxobutanoate hydroxymethyltransferase, gene panB (CHU_3218), UniProt Q11Q55, EC 2.1.2.11
  (6R)-5,10-methylene-5,6,7,8-tetrahydrofolate + 3-methyl-2-oxobutanoate + H2O = 2-dehydropantoate + (6S)-5,6,7,8-tetrahydrofolate [RHEA:11824]
  Cofactors: Mg(2+)
  Location: Cytoplasm
  Function: Catalyzes the reversible reaction in which hydroxymethyl group from 5,10-methylenetetrahydrofolate is transferred onto alpha-ketoisovalerate to form ketopantoate.
  Evidence for the pathway: by sequence model

Sub-pathway: beta-alanine from L-aspartate
Step 1 of 1: Aspartate 1-decarboxylase, gene panD (CHU_3834), UniProt Q11NE7, EC 4.1.1.11
  L-aspartate + H(+) = beta-alanine + CO2 [RHEA:19497]
  Cofactors: pyruvate
  Location: Cytoplasm
  Evidence for the pathway: by sequence model

Sub-pathway: (R)-pantothenate from (R)-pantoate and beta-alanine
Step 1 of 1: Pantothenate synthetase, gene panC (CHU_3835), UniProt Q11NE6, EC 6.3.2.1
  (R)-pantoate + beta-alanine + ATP = (R)-pantothenate + AMP + diphosphate + H(+) [RHEA:10912]
  Location: Cytoplasm
  Function: Catalyzes the condensation of pantoate with beta-alanine in an ATP-dependent reaction via a pantoyl-adenylate intermediate.
  Evidence for the pathway: by sequence model

Pathway: (R)-pantothenate biosynthesis (cofactor biosynthesis) in Cytophaga hutchinsonii (strain ATCC 33406 / DSM 1761 / CIP 103989 / NBRC 15051 / NCIMB 9469 / D465).
